# sterol 27-beta-glucosyltransferase
EC 2.4.1.385
Class: Transferases > Glycosyltransferases > Hexosyltransferases
Systematic name: UDP-alpha-D-glucose:sterol 27-O-beta-D-glucosyltransferase

[Reaction]
  UDP-alpha-D-glucose + a 27-hydroxysteroid = UDP + a sterol 27-beta-D-glucoside

[Substrates]
  UDP-alpha-D-glucose; 27-hydroxysteroid

[Products]
  UDP; sterol 27-beta-D-glucoside

[Comment]
  The enzyme, isolated from the plant Withania somnifera (ashwagandha), transfers D-glucose to a beta-hydroxyl group present at the C-27 position in sterols/withanolides, provided the substrate possesses a 17alpha-OH group. Natural substrates are 17alpha-hydroxywithaferin A, 27beta-hydroxywithanone, and 5alpha,6beta,17alpha,27beta-tetrahydroxywithanolide. The enzyme's activity with withanolide A and withanolide U, which lack a 17alpha-hydroxyl group, suggests it may also be able to glucosylate the C-20 beta-OH position, although this has not been verified yet. The enzyme does not glucosylate sterols at the C-3 position.

[History]
  EC 2.4.1.385 created 2021

[References]
  Madina BR et al. Purification and characterization of a novel glucosyltransferase specific to 27beta-hydroxy steroidal lactones from Withania somnifera and its role in stress responses. Biochim Biophys Acta 1774:1199-207 (2007) PMID:17704015
